Reaction: dodecanoyl-CoA (MNXM1092909) + Ferricenium hexafluorophosphate (MNXM162427) = (2E)-dodecenoyl-CoA (MNXM1104661) + Ferrocenium hexafluorophosphate (MNXM162428)
Not balanced or not checked.
Compounds:
- dodecanoyl-CoA (MNXM1092909; chebi:57375), C33H54N7O17P3S, charge -4, SMILES CCCCCCCCCCCC(=O)SCCNC(=O)CCNC(=O)[C@H](O)C(C)(C)COP(=O)([O-])OP(=O)([O-])OC[C@H]1O[C@@H](N2C=NC3=C2N=CN=C3N)[C@H](O)[C@@H]1OP(=O)([O-])[O-]
- Ferricenium hexafluorophosphate (MNXM162427; sabiorkM:20753), C10H10Fe, charge 1, SMILES C1=C[CH-]C=C1.C1=C[CH-]C=C1.[Fe+3]
- (2E)-dodecenoyl-CoA (MNXM1104661; chebi:57330), C33H52N7O17P3S, charge -4, SMILES CCCCCCCCC/C=C/C(=O)SCCNC(=O)CCNC(=O)[C@H](O)C(C)(C)COP(=O)([O-])OP(=O)([O-])OC[C@H]1O[C@@H](N2C=NC3=C2N=CN=C3N)[C@H](O)[C@@H]1OP(=O)([O-])[O-]
- Ferrocenium hexafluorophosphate (MNXM162428; sabiorkM:20754)

The same reaction in each source database:
- SABIO-RK: Lauroyl-CoA + Ferricenium hexafluorophosphate = 2-trans-Dodecenoyl-CoA + Ferrocenium hexafluorophosphate

Names: long-chain-acyl-CoA dehydrogenase
EC numbers: 1.3.8.8 (long-chain-acyl-CoA dehydrogenase)
Source identifiers: SABIO-RK 6808
MetaNetX MNXR132961
